EC 6.3.5.9: hydrogenobyrinic acid a,c-diamide synthase (glutamine-hydrolysing) (BRENDA)
Reaction: 2 ATP + Hydrogenobyrinic acid + 2 L-glutamine + 2 H2O = 2 ADP + 2 phosphate + hydrogenobyrinic acid a,c-diamide + 2 L-glutamate
Class: Ligases > Forming carbon-nitrogen bonds > Carbon-nitrogen ligases with glutamine as amido-N-donor
Synonyms: CbiA, cobalamin biosynthesis aminotransferase, CobB, cobyric acid synthase, cobyrinic acid a,c-diamide synthase, new NaMN:Me2Bza phosphoribosyltransferase enzyme
BRENDA pathways: vitamin B12 metabolism
KEGG pathways: Porphyrin metabolism
MetaCyc pathways: cob(II)yrinate a,c-diamide biosynthesis I (early cobalt insertion); cob(II)yrinate a,c-diamide biosynthesis II (late cobalt incorporation)

Crouzet, J.; Cauchois, L.; Blanche, F.; Debussche, L.; Thibaut, D.; Rouyez, M.C.; Rigault, S.; Mayaux, J.F.; Cameron, B. Nucleotide sequence of a Pseudomonas denitrificans 5.4-kilobase DNA fragment containing five cob genes and identification of structural genes encoding S-adenosyl-L-methionine: uroporphyrinogen III methyltransferase and cobyrinic acid a,c-diamide synthase (1990), J. Bacteriol., 172, 5968-5979.
Organisms: Pseudomonas denitrificans (nom. rej.), Pseudomonas denitrificans (nom. rej.) SC510
Protein: cobB (P21632) [Pseudomonas denitrificans (nom. rej.), Pseudomonas denitrificans (nom. rej.) SC510]
Natural substrates and products: cobalamin biosynthetic pathway [Pseudomonas denitrificans (nom. rej.), Pseudomonas denitrificans (nom. rej.) SC510]
Substrates and products: ATP + cobyrinic acid + L-glutamine + H2O -> ADP + phosphate + cobyrinic acid a,c-diamide + L-glutamate [Pseudomonas denitrificans (nom. rej.), Pseudomonas denitrificans (nom. rej.) SC510]; ATP + hydrogenobyrinic acid + L-glutamine + H2O -> ADP + phosphate + hydrogenobyrinic acid a,c-diamide + L-glutamate (amidation of carboxylic groups at positions a and c) [Pseudomonas denitrificans (nom. rej.), Pseudomonas denitrificans (nom. rej.) SC510]
Subunits: dimer (2 * 45000, homodimer) [Pseudomonas denitrificans (nom. rej.)]
Molecular weight: 45000 Da (2 * 45000, homodimer) [Pseudomonas denitrificans (nom. rej.)]
Cloning: identification of the structural gene [Pseudomonas denitrificans (nom. rej.)]
Names used: CobB [Pseudomonas denitrificans (nom. rej.)]; cobyrinic acid a,c-diamide synthase [Pseudomonas denitrificans (nom. rej.)]

Debussche, L.; Thibaut, D.; Cameron, B.; Crouzet, J.; Blanche, F. Purification and characterization of cobyrinic acid a,c-diamide synthase from Pseudomonas denitrificans (1990), J. Bacteriol., 172, 6239-6244.
Organisms: Pseudomonas denitrificans (nom. rej.)
Protein: cobB (P21632)
Natural substrates and products: ATP + cobyrinic acid + L-glutamine + H2O -> ADP + phosphate + cobyrinic acid a,c-diamide + L-glutamate (cobalamin pathway from cobyrinic acid); ATP + hydrogenobyrinic acid + L-glutamine + H2O -> ADP + phosphate + hydrogenobyrinic acid a,c-diamide + L-glutamate
Substrates and products: ATP + (aq)2cobyrinic acid + glutamine + H2O -> ADP + phosphate + ?; ATP + (CN,aq)cobyrinic acid + glutamine + H2O -> ADP + phosphate + (CN,aq)cobyrinic acid-c-monoamide + ?; ATP + (CN,aq)cobyrinic acid -monoamide + glutamine + H2O -> ADP + phosphate + ?; ATP + (CN,aq)cobyrinic acid c-monoamide + L-glutamine + H2O -> ADP + phosphate + ?; ATP + cobyrinic acid + ammonia + H2O -> ADP + phosphate + ?; ATP + cobyrinic acid + L-glutamine + H2O -> ADP + phosphate + cobyrinic acid a,c-diamide + L-glutamate (intermediate formation of cobyrinic acid c-monoamide); ATP + hydrogenobyrinic acid c-monoamide + L-glutamine + H2O -> ADP + phosphate + ?; cobyrinic acid a,c-diamide and cobyrinic acid a,c,g-triamide are no substrates
Metals and ions: Mg2+ (required)
KM: 0.00021 mM for hydrogenobyrinic acid c-monoamide (pH 7.6, 30°C); 0.00041 mM for Hydrogenobyrinic acid (pH 7.6, 30°C); 0.012 mM for ammonia (pH 7.6, 30°C); 0.0203 mM for glutamine (pH 7.6, 30°C); 0.071 mM for (CN,aq)cobyrinic acid c-monoamide (pH 7.6, 30°C); 0.16 mM for (CN,aq)cobyrinic acid (pH 7.6, 30°C); 0.25 mM for (aq)2cobyrinic acid (pH 7.6, 30°C)
Subunits: dimer (2 * 45000, SDS-PAGE)
Molecular weight: 45000 Da (2 * 45000, SDS-PAGE); 86000 Da (gel filtration)
pH optimum: 7.3 (broad optimum with maximum activity from pH 6.8-8.0)
Cloning: plasmid pXL 191 is transferre from Escherichia coli MC1060 to Pseudomonas denitrificans SC510 RifT through conjugation
Names used: cobyrinic acid a,c-diamide synthase

Blanche, F.; Couder, M.; Debussche, L.; Thibaut, D.; Cameron, B.; Cruzet, J. Biosynthesis of vitamin B12: stepwise amidation of carboxyl groups b, d, e, and g of cobyrinic acid a,c-diamide is catalyzed by one enzyme in Pseudomonas denitrificans (1991), J. Bacteriol., 173, 6046-6051.
Organisms: Pseudomonas denitrificans (nom. rej.), Pseudomonas denitrificans (nom. rej.) SC510 RifT
Natural substrates and products: 5'-deoxy-5'-adenosyl-cobyrinic acid + 2 ATP + 2 glutamine + 2 H2O -> 5'-deoxy-5'-adenosyl-cobyrinic acid ac-diamide + 2 ADP + 2 phosphate + 2 glutamate (cobalamin biosynthetic pathway) [Pseudomonas denitrificans (nom. rej.)]
Substrates and products: 5'-deoxy-5'-adenosyl-cobyrinic acid + 2 ATP + 2 glutamine + 2 H2O -> 5'-deoxy-5'-adenosyl-cobyrinic acid ac-diamide + 2 ADP + 2 phosphate + 2 glutamate [Pseudomonas denitrificans (nom. rej.)]; 5'-deoxy-5'-adenosyl-cobyrinic acid + ATP + ammonia + H2O -> 5'-deoxy-5'-adenosyl-cobyrinic acid ac-diamide + ADP + phosphate + ? [Pseudomonas denitrificans (nom. rej.)]; adenosyl-cobyrinic acid pentaamide + ATP + glutamine + H2O -> ADP + glutamate + phosphate + ? [Pseudomonas denitrificans (nom. rej.)]; adenosyl-cobyrinic acid tetraamide + ATP + glutamine + H2O -> ADP + glutamate + phosphate + ? [Pseudomonas denitrificans (nom. rej.)]; adenosyl-cobyrinic acid triamide + ATP + glutamine + H2O -> ADP + glutamate + phosphate + ? [Pseudomonas denitrificans (nom. rej.)]; ATP + adenosyl-cobyrinic acid a,c-diamide + L-glutamine + H2O -> ADP + phosphate + ? [Pseudomonas denitrificans (nom. rej.)]; adenosyl-cobyric acid and hydrogenobyrinic acid a,c-diamide are no substrates [Pseudomonas denitrificans (nom. rej.)]
Metals and ions: Mg2+ (amidation reaction is Mg2+ dependent) [Pseudomonas denitrificans (nom. rej.)]
KM: 0.00104 mM for adenosyl-cobyrinic acid a,c-diamide (pH 7.5, 20°C) [Pseudomonas denitrificans (nom. rej.)]; 0.00121 mM for adenosyl-cobyrinic acid tetraamide (pH 7.5, 20°C) [Pseudomonas denitrificans (nom. rej.)]; 0.00122 mM for adenosyl-cobyrinic acid triamide (pH 7.5, 20°C) [Pseudomonas denitrificans (nom. rej.)]; 0.00125 mM for adenosyl-cobyrinic acid pentaamide (pH 7.5, 20°C) [Pseudomonas denitrificans (nom. rej.)]; 0.011 mM for ATP (pH 7.5, 20°C, adenosyl-cobyrinic acid a,c-diamide as substrate) [Pseudomonas denitrificans (nom. rej.)]; 0.033 mM for L-glutamine (pH 7.5, 20°C, adenosyl-cobyrinic acid triamide as substrate) [Pseudomonas denitrificans (nom. rej.)]; 0.035 mM for ATP (pH 7.5, 20°C, adenosyl-cobyrinic acid triamide as substrate) [Pseudomonas denitrificans (nom. rej.)]; 0.045 mM for L-glutamine (pH 7.5, 20°C, adenosyl-cobyrinic acid a,c-diamide as substrate) [Pseudomonas denitrificans (nom. rej.)]; 0.049 mM for L-glutamine (pH 7.5, 20°C, adenosyl-cobyrinic acid pentaamide as substrate) [Pseudomonas denitrificans (nom. rej.)]; 0.064 mM for L-glutamine (pH 7.5, 20°C, adenosyl-cobyrinic acid tetraamide as substrate) [Pseudomonas denitrificans (nom. rej.)]; 0.088 mM for ATP (pH 7.5, 20°C, adenosyl-cobyrinic acid pentaamide as substrate) [Pseudomonas denitrificans (nom. rej.)]; 0.12 mM for ATP (pH 7.5, 20°C, adenosyl-cobyrinic acid tetraamide as substrate) [Pseudomonas denitrificans (nom. rej.)]; 20 mM for ammonia (pH 7.5, 20°C) [Pseudomonas denitrificans (nom. rej.)]
Specific activity: 0.068 µmol/min/mg (adenosyl-cobyrinic acid a,c-diamide as substrate) [Pseudomonas denitrificans (nom. rej.)]; 0.083 µmol/min/mg (adenosyl-cobyrinic acid pentaamide as substrate) [Pseudomonas denitrificans (nom. rej.)]
Subunits: dimer (2 * 57000, homodimer, SDS-PAGE) [Pseudomonas denitrificans (nom. rej.)]
Molecular weight: 57000 Da (2 * 57000, homodimer, SDS-PAGE) [Pseudomonas denitrificans (nom. rej.)]; 97300 Da (gel filtration) [Pseudomonas denitrificans (nom. rej.)]
pH optimum: 7.5 (broad optimum around) [Pseudomonas denitrificans (nom. rej.)]
pI: 5.6-5.9 [Pseudomonas denitrificans (nom. rej.)]
Stability: glycerol and DTT are necessary to stabilize the enzyme during purification [Pseudomonas denitrificans (nom. rej.)]
Storage: -20°C, 0.1 M Tris hydrochloride, pH 7.5, 100% activity is lost after 48 h [Pseudomonas denitrificans (nom. rej.)]; -20°C, enzyme can be stored in the eluate from purification step v without detectable loss of activity [Pseudomonas denitrificans (nom. rej.)]; 0°C, 0.1 M Tris hydrochloride, pH 7.5, 100% activity is lost after 48 h [Pseudomonas denitrificans (nom. rej.)]
Names used: cobyric acid synthase [Pseudomonas denitrificans (nom. rej.)]

Tsang, A.W.; Escalante-Semerena, J.C. cobB function is required for catabolism of propionate in Salmonella typhimurium LT2: evidence for existence of a substitute function for CobB within the 1,2-propanediol utilization (pdu) operon (1996), J. Bacteriol., 178, 7016-7019.
Organisms: Salmonella enterica subsp. enterica serovar Typhimurium
Natural substrates and products: required for catabolism of propionate, involved in assembly of the nucleotide loop of cobalamin, alternative activity for the nicotinic acid mononucleotide:5,6-dimethylbenzimidazole phosphoribosyltransferase enzyme CobT
Substrates and products: ATP + hydrogenobyrinic acid + L-glutamine + H2O -> ADP + phosphate + hydrogenobyrinic acid a,c-diamide + L-glutamate; DMB + nicotinic acid mononucleotide -> DMB-ribose-5'-phosphate
Names used: CobB

Tsang, A.W.; Escalante-Semerena, J.C. CobB, a new member of the SIR2 family of eucaryotic regulatory proteins, is required to compensate for the lack of nicotinate mononucleotide:5,6-dimethylbenzimidazole phosphoribosyltransferase activity in cobT mutants during cobalamin biosynthesis in Salmonella typhimurium LT2 (1998), J. Biol. Chem., 273, 31788-31794.
Organisms: Salmonella enterica subsp. enterica serovar Typhimurium
Substrates and products: alpha-ribazole + phosphate -> N1-(5-phospho-alpha-D-ribosyl)-5,6-dimethylbenzimidazole + H2O; ATP + hydrogenobyrinic acid + L-glutamine + H2O -> ADP + phosphate + hydrogenobyrinic acid a,c-diamide + L-glutamate
Molecular weight: 26300 Da (protein predicted from nucleotide sequence); 28000 Da (SDS-PAGE)
Cloning: cloned, sequenced and overexpressed
Names used: CobB; new NaMN:Me2Bza phosphoribosyltransferase enzyme

Galperin, M.Y.; Grishin, N.V. The synthetase domains of cobalamin biosynthesis amidotransferases cobB and cobQ belong to a new family of ATP-dependent amidoligases, related to dethiobiotin synthetase (2000), Proteins, 41, 238-247.
Organisms: Escherichia coli
Natural substrates and products: ATP + hydrogenobyrinic acid + L-glutamine + H2O -> ADP + phosphate + hydrogenobyrinic acid a,c-diamide + L-glutamate (vitamin B12 biosynthesis)
Substrates and products: ATP + hydrogenobyrinic acid + L-glutamine + H2O -> ADP + phosphate + hydrogenobyrinic acid a,c-diamide + L-glutamate
Subunits: dimer (2 * 45000)
Molecular weight: 45000 Da (2 * 45000)
pH optimum: 7.3
Names used: cobalamin biosynthesis aminotransferase; CobB; cobyrinic acid a,c-diamide synthase

Fresquet, V.; Williams, L.; Raushel, F.M. Mechanism of cobyrinic acid a,c-diamide synthetase from Salmonella typhimurium LT2 (2004), Biochemistry, 43, 10619-10627.
Organisms: Salmonella enterica subsp. enterica serovar Typhimurium
Substrates and products: cobyrinic acid + ATP + glutamine -> cobyrinic acid a,c-diamide + ADP + phosphate + glutamate (model for catalytic mechanism in which CbiA catalyzes the amidation of the c-carboxylate and then the intermediate is released into solution and binds to the same catalytic site for the amidation of the a-carboxylate); cobyrinic acid + ATP + NH4+ -> cobyrinic acid a,c-diamide + ADP + phosphate (model for catalytic mechanism in which CbiA catalyzes the amidation of the c-carboxylate and then the intermediate is released into solution and binds to the same catalytic site for the amidation of the a-carboxylate); cobyrinic acid c-monoamide + ATP + glutamine -> cobyrinic acid a,c-diamide + ADP + phosphate + glutamate; cobyrinic acid c-monoamide + ATP + NH4+ -> cobyrinic acid a,c-diamide + ADP + phosphate
KM: 0.0003 mM for cobyrinic acid c-monoamide (mutant enzyme D97N); 0.00041 mM for cobyrinic acid c-monoamide (wild-type enzyme); 0.00074 mM for cobyrinic acid (pH 7.7, wild-type enzyme); 0.0027 mM for cobyrinic acid c-monoamide (mutant enzyme L47A); 0.0027 mM for ATP (pH 7.7, wild-type enzyme); 0.011 mM for cobyrinic acid c-monoamide (mutant enzyme Y46A); 0.053 mM for glutamine (pH 7.7, wild-type enzyme); 26.2 mM for NH4+ (pH 7.7, wild-type enzyme)
kcat: 0.008 s-1 for cobyrinic acid c-monoamide (mutant enzyme Y46A); 0.04 s-1 for cobyrinic acid c-monoamide (mutant enzyme D97N); 0.057 s-1 for cobyrinic acid c-monoamide (mutant enzyme L47A); 0.13 s-1 for ATP (pH 7.7, wild-type enzyme); 0.16 s-1 for glutamine (pH 7.7, wild-type enzyme); 0.16 s-1 for cobyrinic acid (pH 7.7, wild-type enzyme); 0.18 s-1 for NH4+ (pH 7.7, wild-type enzyme); 0.2 s-1 for cobyrinic acid c-monoamide (wild-type enzyme)
Variants: D45N (less than 0.2% of amidation activity with glutamine and with NH4+, compared to wild-type values); D48N (less than 0.3% of amidation activity with glutamine and with NH4+, compared to wild-type values); D97N (32.4% of wild-type amidation activity with glutamine, 16.5% of wild-type amidation activity with NH4+); E90Q (less than 0.02% of amidation activity with glutamine and with NH4+, compared to wild-type values); L47A (10.6% of wild-type amidation activity with glutamine, 44% of wild-type amidation activity with NH4+, mutation specifically decreases the affinity of the enzyme to the cobyrinic acid c-monoamide); Y46A (3.8% of wild-type amidation activity with glutamine, 2% of wild-type amidation activity with NH4+, mutation specifically decreases the affinity of the enzyme to the cobyrinic acid c-monoamide)
Subunits: monomer (1 * 50000, SDS-PAGE)
Molecular weight: 50000 Da (1 * 50000, SDS-PAGE); 55000 Da (gel filtration)
pH optimum: 6.8-8
Cloning: expression of wild-type and mutant enzymes in Escherichia coli
Names used: CbiA